1,1,1-Trichloroethane (an/aerobic): biotransformation pathway (enviPath, EAWAG-BBD)

1,1,1-Trichloroethane (TCA) is a synthetic organic solvent widely used in industrial processes and is a major environmental pollutant commonly found in soil, groundwater, and the atmosphere. TCA is present in at least 696 of the 1430 National Priorities List sites identified by the U.S. Environmental Protection Agency (EPA). Because of TCA�s adverse effects on human health, the EPA has set a maximum contaminant level of 200 ppb in drinking water. TCA is also listed as an ozone-depleting substance by the United Nations Environment Programme. Even when released into soil or leached into groundwater, the primary environmental fate of TCA is volatilization to the atmosphere, where it interacts with ozone and contributes to the erosion of the ozone layer. TCA can be reductively dechlorinated under anaerobic conditions to 1,1,-dichloroethane (DCA) by Desulfobacterium autotrophicum (C. Egli, R. Scholtz, A. M. Cook, & T. Leisinger (1987) FEMS Microbiol. Lett. 43:257-261.) and a Clostridium sp. ([http://www.ncbi.nlm.nih.gov/pubmed/2729985|Galli and McCarty, 1989]). Reductive dechlorination of TCA to DCA and chloroethane (CA) has been documented in methanogenic consortia (J. H. de Best, A. Hage, H. J. Doddema, D. B. Janssen, & W. Harder (1999) Appl. Environ. Microbiol. 51:277-283.) and a putative Dehalobacter sp. (designated strain TCA1) ([http://www.ncbi.nlm.nih.gov/pubmed/12411705|Sun et al., 2002]). [http://www.ncbi.nlm.nih.gov/pubmed/10633545|Chen et al. (1999)] reported the complete dehalogenation of TCA, DCA, and CA to ethane by an anaerobic consortium in sewage sludge, but ethane was a minor product in all cases (< 5%, < 3%, and < 1% of the initial substrate degraded to ethane, respectively). The enzymes that catalyze the reductive dehalogenation of TCA have not been identified. TCA can be aerobically transformed to 2,2,2-trichloroethanol by the methanotroph Methylosinus trichosporium OB3b expressing a soluble methane monooxygenase ([http://www.ncbi.nlm.nih.gov/pubmed/2624462|Oldenhuis et al., 1989]), and by ethane-utilizing Mycobacterium spp. isolated from soil ([http://www.ncbi.nlm.nih.gov/pubmed/10508110|Yagi et al., 1999]). Further study revealed that one of the Mycobacterium strains produced trichloroacetic acid and dichloroacetic acid as minor products (12.7% and 1.2%, respectively, vs. 85.5% of TCA converted to 2,2,2-trichloroethanol) during the aerobic transformation of TCA ([http://www.ncbi.nlm.nih.gov/pubmed/11999413|Hashimoto et al., 2002]). Oldenhuis et al (1989) found that M. trichosporium expressing soluble methane monooxygenase completely dechlorinated DCA, but degradation intermediates were not identified. [http://www.ncbi.nlm.nih.gov/pubmed/12355460|Kim et al. (2000)] observed partial dechlorination of DCA (~37% of initial solvent) by an aerobic butane-grown mixed culture. In Nitrosomonas europea, an ammonia monooxygenase catalyzed the oxidation of CA to acetaldehyde, with 2-Chloroethanol produced as a minor product (1-2% 2-chloroethanol vs. 98% acetaldehyde) ([http://www.ncbi.nlm.nih.gov/pubmed/2394686|Rasche et al., 1990]).

Transformation steps:
1. 1,1,1-Trichloroethane (CC(Cl)(Cl)Cl) => Trichloroethanol (C(C(Cl)(Cl)Cl)O); rule bt0332-3924 SMIRKS [H][C:3]([H:4])([H:5])[#6;$([C]([CH3])-1=[C]-[C]-[C]-[C]-[C]-1),$([C]([CH3])(-[#6;H3])(-[#6;a])-[#6;a]),$([C]([CH3])(-[#9,#17,#35,#53])(-[#9,#17,#35,#53])-[#9,#17,#35,#53]),$([C]([CH3])(-[#6H3])(-[C])-[#6,#8]),$([C]([CH3])(-[C])=O):6]>>[H:4][C:3]([H:5])([#6:6])O
2. 1,1,1-Trichloroethane (CC(Cl)(Cl)Cl) => 1,1-Dichloroethane (CC(Cl)Cl); rule bt0029-3674 SMIRKS [#6:1]-[#17,#35,#53]>>[#6:1][H]
3. 1,1-Dichloroethane (CC(Cl)Cl) => Chloroethane (CCCl); rule bt0029-3674 SMIRKS [#6:1]-[#17,#35,#53]>>[#6:1][H]
4. Chloroethane (CCCl) => Acetaldehyde (CC=O)